Type: synthetic organic

Targets:
1. CCK1 receptor [Cckar] (antagonist, selective; pIC50 9.7; rat; PMID 1975695)
2. CCK2 receptor [CCKBR] (antagonist; pIC50 6.8; human; PMID 7681836)

Ligand: devazepide